Methylglyoxal degradation in Glaesserella parasuis serovar 5 (strain SH0165) (Haemophilus parasuis)

Class: Secondary metabolite metabolism

Sub-pathway: (R)-lactate from methylglyoxal
Step 2 of 2: Hydroxyacylglutathione hydrolase, gene gloB (HAPS_1262), UniProt B8F6A3, EC 3.1.2.6
  an S-(2-hydroxyacyl)glutathione + H2O = a 2-hydroxy carboxylate + glutathione + H(+) [RHEA:21864]
  Cofactors: Zn(2+)
  Evidence for the pathway: by sequence model
